GBAS: innate immunity interactions
Curated in InnateDB. Organism: Homo sapiens.

ARG1 physically associates with GBAS (physical association). anti tag coimmunoprecipitation, epithelial cell, embryonic kidney cell line, PMID 20562859